A lipid-related gene of Caenorhabditis elegans (LIPID MAPS Proteome Database).

GO process: regulation of lipid storage (IMP); regulation of peptide transport (IMP)
Domains: DUF19

This is nspg-6, Protein F56C9.7 (Caenorhabditis elegans).